smchd1 (ZFIN:ZDB-GENE-050211-6)
GO-CAM causal activity model. Organism: Danio rerio.

Annotated activities:
- smchd1 acts causally upstream of or within embryonic cranial skeleton morphogenesis [mutant phenotype: PMID 28067909]